# STX11-SNAP23 SNARE complex
Type: complex
Organism: Homo sapiens
Identifier: SIGNOR-C272
Members: SNAP23, STX11

Curated causal relations that act on it:
1. COG tethering complex (complex: COG7, COG2, COG1, COG3, COG8, COG4, COG5, COG6) up-regulates the activity of STX11-SNAP23 SNARE complex (complex) by binding.
  Evidence (PMID 23378023; Homo sapiens): Multisubunit tethering complexes (MTCs) positively regulate vesicular fusion by as yet unclear mechanism. In this study we provide evidence that the MTC COG enhances the assembly of fusogenic Golgi SNARE complexes and concomitantly prevents nonfusogenic tSNARE interactions. This capability is possibly mediated by multiple direct interactions of COG subunits and specific Golgi SNAREs and SM (Sec1/Munc18) proteins.
2. SNAP23 (Synaptosomal-associated protein 23) is a component of STX11-SNAP23 SNARE complex (complex).
  Evidence (PMID 22767500; Homo sapiens, blood platelet): Coimmunoprecipitation experiments showed that syntaxin-11 can form SNARE complexes with both VAMP-8 and SNAP-23.
3. STX11 (Syntaxin-11) is a component of STX11-SNAP23 SNARE complex (complex).
  Evidence (PMID 22767500; Homo sapiens, blood platelet): Coimmunoprecipitation experiments showed that syntaxin-11 can form SNARE complexes with both VAMP-8 and SNAP-23.